# The Pnictogenium Cation Anion Carrier (PCAC) Family (TC 2.B.51)

Transporter Classification Database family. Class 2: Electrochemical Potential-driven Transporters; subclass 2.B: Nonribosomally synthesized porters.

The Pnictogenium Cation Anion Carrier (PCAC) Family Work on the complexation of fluoride anions using group 15 Lewis acids led to investigations concerning the use of these main group compounds as transmembrane anion transporters. Thus, Park et al. 2019 reported on the anion transport properties of tetraarylstibonium and tetraarylbismuthonium cations of the general formula [Ph3PnAr]+ with Pn = Sb or Bi and with Ar = phenyl, naphthyl, anthryl, or pyrenyl. Using EYPC-based large unilamellar vesicles, Park et al. 2019 showed that these main group cations transport hydroxide, fluoride and chloride anions across phospholipid bilayers. A comparison of the properties of [Ph3SbAnt]+ and [Ph3BiAnt]+ (Ant = 9-anthryl) illustrated the favorable role played by the Lewis acidity of the central pnictogen element with respect to anion transport. [Ph3SbAnt]+ accelerated the fluoride-induced hemolysis of human red blood cells, an effect believed to be due to the transporter-facilitated influx of toxic fluoride anions (Park et al. 2019).